Oleate (cpd00536) in ModelSEED biochemistry

formula C18H33O2, charge -1, mass 281.0; SMILES CCCCCCCC/C=C\CCCCCCCC(=O)[O-]; InChIKey ZQPPMHVWECSIRJ-KTKRTIGZSA-M

Synonyms: (9Z)-Octadecenoic acid; (9Z)-octadec-9-enoate; (9Z)-octadec-9-enoic acid; (9Z)-octadecenoate; (9Z)-octadecenoic acid; (Z)-9-octadecenoic acid, ion(1-); (Z)-Octadec-9-enoic acid; (Z)-octadec-9-enoic acid

KEGG C00712; MetaCyc OLEATE-CPD; ChEBI 30823; BiGG ocdcea

Formed in:
- (R)-10-Hydroxystearate <=> H2O + Oleate (rxn02023, EC 4.2.1.53)
- H2O + Octadecenoyl-ACP <=> Oleate + ACP (rxn06251, EC 3.1.2.14)
- H2O + Oleoyl-CoA => CoA + H+ + Oleate (rxn11711, EC 3.1.2.-, 3.1.2.2)
- H2O + cis-octadec-9-enoyl-acp <=> Oleate + ACP (rxn12328)
- H2O + cis-octadec-9-enoyl-coa => CoA + H+ + Oleate (rxn12329, EC 3.1.2.-, 3.1.2.2)
- H+ [outside] + Oleate [third compartment] <=> H+ [inside] + Oleate [inside] (rxn12391)
- octadecanoyl-9-ene-acid [outside] <=> Oleate [inside] (rxn13133)
- H2O + Oleamide => NH3 + Oleate (rxn16379, EC 3.5.1.99)
- H2O + H+ + Oleoyl-ACPs <=> Oleate + ACP (rxn17803, EC 3.1.2.14)
- Icosenoic acid => Oleate (rxn21502)
- CO2 + H+ + estolide => H2O + 3 Oleate (rxn21624)
- H2O + Ethyl_oleate => H+ + Ethanol + Oleate (rxn23664)
- Oleate [outside] <=> Oleate [inside] (rxn28606)
- 3 H2O + Glycerol trioleate => Glycerol + Oleate (rxn31590)
- H2O + NADP + 9-octadecenal => NADPH + 2 H+ + Oleate (rxn36472, EC 1.2.1.5)
- H2O + NAD + 9-octadecenal => NADH + 2 H+ + Oleate (rxn36474, EC 1.2.1.5)
- H2O + 2-mono-C18:1 => H+ + Glycerol + Oleate (rxn41822, EC 3.1.1.23)
- H2O + lanosta-8,24-dien-3beta-yl (9Z)-octadec-9-enoate => H+ + Oleate + Lanosterol (rxn42974, EC 3.1.1.13)
- H2O + 1-(9Z-octadecenoyl)-sn-glycero-3-phosphoethanolamine => H+ + Oleate + Glycerophosphoethanolamine (rxn43912, EC 3.1.1.5)
- H2O + 1,2-(9Z-octadecenoyl)-sn-glycero-3-phosphate => H+ + 1-Acyl-sn-glycerol 3-phosphate + Oleate (rxn44454)
- H2O + 1,2-(9Z-octadecenoyl)-sn-glycero-3-phosphoethanolamine => H+ + Oleate + 1-(9Z-octadecenoyl)-sn-glycero-3-phosphoethanolamine (rxn45167)
- H2O + 1-(9Z-octadecenoyl)-2-hexadecanoyl-3-O-beta-D-galactosyl-sn-glycerol => H+ + Oleate + 2-hexadecanoyl-3-O-beta-D-galactosyl-sn-glycerol (rxn47554)
- H2O + 22E-ergosta-5,7,22-trien-3beta-yl (9Z)-octadec-9-enoate => H+ + Oleate + Ergosterol (rxn47572)
- H2O + 1-Oleylglycerol => H+ + Glycerol + Oleate (rxn47627)
- H2O + (9Z)-octadecenoyl-[ACP] <=> H+ + Oleate + ACP (rxn48949)
- H2O + Cholesteryl oleate => H+ + Cholesterol + Oleate (rxn50250)
- H2O + Glycerol trioleate => H+ + Oleate + 1,2-di-(9Z-octadecenoyl)-glycerol (rxn50798)
- H2O + 2,3-di-(9Z)-octadecenoyl-sn-glycerol => H+ + Oleate + 2-mono-C18:1 (rxn50799)
- H2O + Glycerol trioleate => H+ + Oleate + 1,3-di-(9Z-octadecenoyl)-glycerol (rxn50800)
- H2O + Glycerol trioleate => H+ + Oleate + 2,3-di-(9Z)-octadecenoyl-sn-glycerol (rxn50801)
- H2O + 1,2-di-(9Z)-octadecenoyl-3-hexadecanoyl-sn-glycerol => H+ + Oleate + 1-(9Z)-octadecenoyl-3-hexadecanoyl-sn-glycerol (rxn50809)
- H2O + 1,3-di-(9Z)-octadecenoyl-2-hexadecanoylglycerol => H+ + Oleate + 2-hexadecanoyl-3-(9Z)-octadecenoyl-sn-glycerol (rxn50811)
- H2O + 1,2-di-(9Z-octadecenoyl)-glycerol <=> H+ + Oleate + (9Z-octadecenoyl)-glycerol (rxn50815)
- H2O + 1-(9Z-octadecenoyl)-glycerol => H+ + Glycerol + Oleate (rxn50819)
- H2O + 1,2-diolein => H+ + Oleate + 2-mono-C18:1 (rxn50824)
- H2O + 1-(9Z-octadecenoyl)-2-(5Z,8Z,11Z,14Z-eicosatetraenoyl)-sn-glycerol => H+ + Oleate + 2-Arachidonoylglycerol (rxn50825)
- H2O + 1-(9Z-octadecenoyl)-2-octadecanoyl-sn-glycerol => H+ + Oleate + 2-stearoylglycerol (rxn50826)
- H2O + 1-(9Z-octadecenoyl)-2-(9Z,12Z-octadecadienoyl)-sn-glycerol => H+ + Oleate + 2-(9Z,12Z-octadecadienoyl)-glycerol (rxn50827)
- H2O + 1-(9Z-octadecenoyl)-2-O-(5Z,8Z,11Z,14Z-eicosatetraenyl)-sn-glycerol => H+ + Oleate + 2-O-(5Z,8Z,11Z,14Z)-eicosatetraenylglycerol (rxn50828)
- H2O + Glycerol trioleate <=> H+ + Oleate + di-(9Z)-octadecenoylglycerol (rxn50836)
- H2O + 1,3-di-(9Z-octadecenoyl)-glycerol => H+ + Oleate + 1-Oleylglycerol (rxn50839)
- H2O + 1,2-di-(9Z)-octadecenoyl-3-hexadecanoyl-sn-glycerol => H+ + Oleate + 2-(9Z-octadecenoyl)-3-hexadecanoyl-sn-glycerol (rxn50845)
- H2O + 1-hexadecanoyl-2,3-di-(9Z)-octadecenoyl-sn-glycerol => H+ + Oleate + 1-hexadecanoyl-3-(9Z)-octadecenoyl-sn-glycerol (rxn50846)
- H2O + 1,3-di-(9Z-octadecenoyl)-glycerol => H+ + Oleate + 3-(9Z-octadecenoyl)-sn-glycerol (rxn50847)
- H2O + 1,2-di-(9Z-octadecenoyl)-glycerol => H+ + Oleate + 2-mono-C18:1 (rxn50849)
- H2O + 1,2-(9Z-octadecenoyl)-sn-glycero-3-phosphocholine <=> H+ + Oleate + (9Z-octadecenoyl)-sn-glycero-3-phosphocholine (rxn50857)
- H2O + 1-Hexadecanoyl-2-(9Z-octadecenoyl)-sn-glycero-3-phosphocholine => H+ + Oleate + 1-Palmitoylglycerophosphocholine (rxn50875)
- H2O + 1-(9Z-octadecenoyl)-2-hexadecanoyl-sn-glycero-3-phosphocholine => H+ + Oleate + 2-hexadecanoyl-sn-glycero-3-phosphocholine (rxn50877)
- H2O + Glycerol trioleate => H+ + Oleate + 1,2-diolein (rxn51090)
- H2O + 1,2-diolein <=> H+ + Oleate + (9Z-octadecenoyl)-glycerol (rxn51091)
- H2O + 1,3-di-(9Z-octadecenoyl)-glycerol <=> H+ + Oleate + (9Z-octadecenoyl)-glycerol (rxn51092)
- H2O + (9Z-octadecenoyl)-glycerol <=> H+ + Glycerol + Oleate (rxn51096)
- H2O + 1',3'-bis[1,2-di-(9Z-octadecenoyl)-sn-glycero-3-phospho]-glycerol => H+ + Oleate + 1'-[1,2-di-(9Z-octadecenoyl)-sn-glycero-3-phospho]-3'-[1-(9Z-octadecenoyl)-sn-glycero-3-phospho]-glycerol (rxn51180)
- H2O + 1'-[1,2-di-(9Z-octadecenoyl)-sn-glycero-3-phospho]-3'-[1-(9Z-octadecenoyl)-sn-glycero-3-phospho]-glycerol => H+ + Oleate + 1',3'-bis-[1-(9Z-octadecenoyl)-sn-glycero-3-phospho]-glycerol (rxn51181)
- H2O + 1,2-di-(9Z)-octadecenoyl-sn-glycero-3-phospho-L-serine => H+ + Oleate + 2-(9Z-octadecenoyl)-sn-glycero-3-phospho-L-serine (rxn51187)
- H2O + 1-(9Z-octadecenoyl)-sn-glycero-3-phospho-L-serine => H+ + Oleate + Glycerophosphoserine (rxn51189)
- H2O + 1-Oleoylglycerophosphocholine => H+ + Glycerophosphocholine + Oleate (rxn51252)
- H2O + 1-18:0-2-18:1-phosphatidylcholine => H+ + Oleate + 1-18:0-lysoPC (rxn51255)
- 2 H2O + 1,2-(9Z-octadecenoyl)-sn-glycero-3-phosphocholine => 2 H+ + Glycerophosphocholine + 2 Oleate (rxn51259)
- H2O + 1-Hexadecanoyl-2-(9Z-octadecenoyl)-sn-glycero-3-phosphoethanolamine => H+ + Oleate + 1-16:0-lysoPE (rxn51276)
- H2O + 1-O-hexadecyl-2-(9Z)-octadecenoyl-sn-glycero-3-phosphocholine => H+ + Oleate + 1-O-hexadecyl-sn-glycero-3-phosphocholine (rxn51277)
- H2O + 1-hexadecanoyl-2-(9Z-octadecenoyl)-sn-glycero-3-phospho-(1'-sn-glycerol) => H+ + Oleate + 1-acyl-sn-glycero-3-phosphoglycerol (n-C16:0) (rxn51278)
- H2O + 1,2-(9Z-octadecenoyl)-sn-glycero-3-phosphocholine => H+ + Oleate + 1-Oleoylglycerophosphocholine (rxn51279)
- H2O + 1,2-di-(9Z-octadecenoyl)-glycerol => H+ + Oleate + 1-(9Z-octadecenoyl)-glycerol (rxn51286)
- H2O + 1,3-dihexadecanoyl-2-(9Z-octadecenoyl)glycerol => H+ + Oleate + 1,3-dihexadecanoylglycerol (rxn51290)
- H2O + 1-hexadecanoyl-2-(9Z)-octadecenoyl-3-octadecanoyl-sn-glycerol => H+ + Oleate + 1-hexadecanoyl-3-octadecanoyl-sn-glycerol (rxn51318)
- H2O + 1,2-di-(9Z-octadecenoyl)-sn-glycero-3-phospho-(1'-sn-glycerol) => H+ + Oleate + 1-(9Z-octadecenoyl)-sn-glycero-3-phospho-(1'-sn-glycerol) (rxn51323)
- H2O + 1,2-diolein => H+ + Oleate + 1-Oleylglycerol (rxn51347)
- H2O + N-(9Z-octadecenoyl)-sphing-4-enine <=> Sphingoid + Oleate (rxn51363)
- H2O + 1-O-(9Z)-octadecenoyl-2-O-acetyl-sn-glycero-3-phosphocholine => H+ + Oleate + 2-acetyl-sn-glycero-3-phosphocholine (rxn51368)
- H2O + a 1-(9Z-octadecenoyl)-2-acyl-sn-glycero-3-phosphocholine <=> H+ + Oleate + a 2-acyl-sn-glycero-3-phosphocholine (rxn51431)
- H2O + 1-Hexadecanoyl-2-(9Z-octadecenoyl)-sn-glycero-3-phosphoserine => H+ + Oleate + 1-hexadecanoyl-sn-glycero-3-phospho-L-serine (rxn51437)
- H2O + 2,3-di-(9Z)-octadecenoyl-sn-glycerol => H+ + Oleate + 3-(9Z-octadecenoyl)-sn-glycerol (rxn51568)
- H2O + 1-hexadecanoyl-2-(9Z-octadecenoyl)-sn-glycero-3-phospho-glycerol => H+ + Oleate + 1-hexadecanoyl-sn-glycero-3-phospho-glycerol (rxn51934)
- H2O + 1-Hexadecanoyl-2-(9Z-octadecenoyl)-sn-glycero-3-phospho-1'-myo- inositol => H+ + Oleate + 1-16:0-2-lysophosphatidylinositol (rxn51935)
- H2O + 1-(9Z-octadecenoyl)-sn-glycero-3-phospho-(1'-sn-glycerol) => H+ + Oleate + sn-glycero-3-phospho-(1'-sn-glycerol) (rxn51943)
- H2O + 1-(9Z-octadecenoyl)-sn-glycero-3-phospho-(1D-myo-inositol) => H+ + Oleate + sn-glycero-3-Phospho-1-inositol (rxn51944)
- H2O + Oleoylethanolamide <=> Aminoethanol + Oleate (rxn52013)
- H2O + 1,2-(9Z-octadecenoyl)-sn-glycero-3-phosphate => H+ + Oleate + 2-(9Z-octadecenoyl)-sn-glycero-3-phosphate (rxn52029)
- H2O + N-(9Z-octadecenoyl)-(4R)-hydroxysphinganine <=> Oleate + Phytosphingosine (rxn52068)
- H2O + N-(9Z-octadecenoyl)-sphinganine <=> Oleate + Sphinganine (rxn52069)
- H2O + N-hexadecanoyl-1-(9Z-octadecenoyl)-sn-glycero-3-phosphoethanolamine => H+ + Oleate + N-hexadecanoyl-sn-glycero-3-phosphoethanolamine (rxn52072)
- H2O + N-octadecanoyl-1-(9Z-octadecenoyl)-sn-glycero-3-phosphoethanolamine => H+ + Oleate + N-octadecanoyl-sn-glycero-3-phospho-ethanolamine (rxn52073)
- H2O + N-eicosanoyl-1-(9Z-octadecenoyl)-sn-glycero-3-phosphoethanolamine => H+ + Oleate + N-eicosanoyl-sn-glycero-3-phosphoethanolamine (rxn52074)
- H2O + N,1-di-(9Z-octadecenoyl)-sn-glycero-3-phosphoethanolamine => H+ + Oleate + N-(9Z-octadecenoyl)-sn-glycero-3-phosphoethanolamine (rxn52075)
- H2O + N-(5Z,8Z,11Z,14Z-eicosatetraenoyl)-1-(9Z-octadecenoyl)-sn-glycero-3-phosphoethanolamine => H+ + Oleate + N-(5Z,8Z,11Z,14Z-eicosatetraenoyl)-sn-glycero-3-phosphoethanolamine (rxn52076)
- H2O + N-hexadecanoyl-1,2-di-(9Z-octadecenoyl)-sn-glycero-3-phosphoethanolamine => H+ + Oleate + N-hexadecanoyl-1-(9Z-octadecenoyl)-sn-glycero-3-phosphoethanolamine (rxn52081)
- H2O + 1,2-di-(9Z)-octadecenoyl-sn-glycero-3-phospho-L-serine => H+ + Oleate + 1-(9Z-octadecenoyl)-sn-glycero-3-phospho-L-serine (rxn52446)
- H2O + di-(9Z)-octadecenoylglycerol <=> H+ + Oleate + (9Z-octadecenoyl)-glycerol (rxn52522)
- H2O + N-(9Z-octadecenoyl)-L-serine <=> L-Serine + Oleate (rxn53131)
- H2O + N-(9Z-octadecenoyl)-L-glutamine <=> L-Glutamine + Oleate (rxn53132)
- H2O + N-(9Z-octadecenoyl)-L-leucine <=> L-Leucine + Oleate (rxn53133)
- H2O + N-(9Z-octadecenoyl)-L-isoleucine <=> L-Isoleucine + Oleate (rxn53153)
- H2O + N-(9Z-octadecenoyl)-L-glutamate <=> L-Glutamate + Oleate (rxn53154)
- H2O + 9-(9Z-octadecenoyloxy)-octadecanoate => H+ + Oleate + 9-hydroxy-octadecanoic acid (rxn53244)
- H2O + 12-(9Z-octadecenoyloxy)-octadecanoate => H+ + Oleate + 12-hydroxyoctadecanoate (rxn53247)
- H2O + 13-(9Z-octadecenoyloxy)-octadecanoate => H+ + Oleate + 13-hydroxy-octadecanoate (rxn53248)
- H2O + 5-(9Z-octadecenoyloxy)-octadecanoate => H+ + Oleate + 5-hydroxy-octadecanoate (rxn53257)
- H2O + 1-octadecanoyl-2-(9Z-octadecenoyl)-sn-glycero-3-phospho-(N-hexadecanoyl)-serine => H+ + Oleate + 1-octadecanoyl-2-hydroxy-sn-glycero-3-phospho-(N-hexadecanoyl)-serine (rxn53851)
- H2O + 1-(1Z-octadecenoyl)-2-(9Z-octadecenoyl)-sn-glycero-3-phospho-N-hexadecanoyl-ethanolamine => H+ + Oleate + 1-O-(1Z-octadecenyl)-sn-glycero-3-phospho-N-hexadecanoyl-ethanolamine (rxn53852)
- H2O + (S,S)-3-(9Z-octadecenoyl)-sn-glycero-1-phospho-(3'-(9Z-octadecenoyl)-1'-sn-glycerol) => H+ + Oleate + (S,S)-3-(9Z-octadecenoyl)-sn-glycero-1-phospho-(1'-sn-glycerol) (rxn53951)
- H2O + (S,S)-2-(9Z-octadecenoyl)-sn-glycero-1-phospho-(2'-(9Z-octadecenoyl)-1'-sn-glycerol) => H+ + Oleate + (S,S)-2-(9Z-octadecenoyl)-sn-glycero-1-phospho-(1'-sn-glycerol) (rxn53952)
- H2O + (R,R)-2-(9Z-octadecenoyl)-sn-glycero-3-phospho-(2'-(9Z-octadecenoyl)-3'-sn-glycerol) => H+ + Oleate + (R,R)-2-(9Z-octadecenoyl)-sn-glycero-3-phospho-(3'-sn-glycerol) (rxn53969)
- H2O + 1,2-(9Z-octadecenoyl)-sn-glycero-3-phosphocholine => H+ + Oleate + 2-(9Z-octadecenoyl)-sn-glycero-3-phosphocholine (rxn54099)
- 2 H2O + 1,2-(9Z-octadecenoyl)-sn-glycero-3-phosphoethanolamine => 2 H+ + 2 Oleate + Glycerophosphoethanolamine (rxn54901)
- H2O + a 1-(9Z-octadecenoyl)-2-acyl-sn-glycero-3-phosphoglycerol <=> H+ + Oleate + a 2-acyl-sn-glycero-3-phosphoglycerol (rxn55182)
- H2O + N-(9Z-octadecenoyl)-taurine <=> Taurine + Oleate (rxn55408)
- H2O + 1-hexadecanoyl-2-(9Z-octadecenoyl)-sn-glycero-3-phosphate => H+ + Oleate + 1-Palmitoylglycerol 3-phosphate (rxn55580)
- H2O + N-(9Z-octadecenoyl)-L-asparagine <=> L-Asparagine + Oleate (rxn55612)
- H2O + N-(9Z-octadecenoyl)-L-methionine <=> L-Methionine + Oleate (rxn55614)
- H2O + N-(9Z-octadecenoyl)-L-tryptophan <=> L-Tryptophan + Oleate (rxn55622)
- H2O + N-(9Z-octadecenoyl)-L-tyrosine <=> L-Tyrosine + Oleate (rxn55624)
- H2O + N-(9Z-octadecenoyl)-L-lysine <=> L-Lysine + Oleate (rxn55626)
- H2O + 1-O-(1Z-hexadecenyl)-2-(9Z-octadecenoyl)-sn-glycero-3-phosphocholine => H+ + Oleate + 1-(1Z-hexadecenyl)-sn-glycero-3-phosphocholine (rxn56252)
Consumed in:
- ATP + CoA + Oleate <=> PPi + AMP + cis-octadec-9-enoyl-coa (rxn12282, EC 6.2.1.3)
- 0.28 Palmitate + 0.09 Oleate + 0.056 Myristic acid + 0.574 cis-hexadec-7-enoate <=> 0.2556 generic fatty acid chain for free molecules (mass) (rxn12304)
- 0.717 Palmitate + 0.149 Oleate + 0.06 ocdca + 0.022 Myristic acid + 0.052 cis-hexadec-7-enoate <=> generic fatty acid chain of triacylglycerol (rxn12344)
- 0.24 Palmitate + 0.445 Oleate + 0.315 cis-hexadec-7-enoate <=> generic fatty acid chain coming from wax ester degradation (rxn12351)
- ATP + CoA + H+ + Oleate <=> PPi + AMP + octadecanoyl-9-ene-CoA (rxn12925)
- NADPH + O2 + H+ + Oleate => H2O + NADP + 18-Hydroxyoleate (rxn16290, EC 1.14.-.-)
- Oleate + Lipid hydroperoxide <=> Alcohol + cis-9,10-Epoxystearic acid (rxn16302, EC 1.11.2.3)
- 2 NADPH + O2 + Oleate => H2O + 2 NADP + 18-Hydroxyoleate (rxn20987, EC 1.14.13.-)
- H2O + Oleate <=> 2 H+ + Ricinoleic acid (rxn21503)
- 2 NADPH + O2 + Oleate => H2O + 2 NADP + cis-9,10-Epoxystearic acid (rxn22463)
- O2 + Oleate + Donor-H2 <=> 2 H2O + Linoleate + Acceptor (rxn23171, EC 1.14.19.-)
- H2O2 + H+ + Oleate => 2 H2O + CO2 + 1,8-heptadecadiene (rxn23500)
- S-Adenosyl-L-methionine + Oleate <=> S-Adenosyl-homocysteine + H+ + dihydrosterculate (rxn24288, EC 2.1.1.79)
- Oleate <=> 2 H+ + 18:2delta9cis,12trans (rxn24889)
- Oleate + A-LIPID-HYDROPEROXIDE <=> cis-9,10-Epoxystearic acid + Alcohols (rxn25849, EC 1.11.-.-)
- 2 NADPH + O2 + Oleate => 2 NADP + 18-Hydroxyoleate (rxn30771)
- ATP + CoA + Oleate <=> PPi + AMP + Oleoyl-CoA (rxn32436, EC 6.2.1.3)
- ATP + CoA + 2 H+ + Oleate <=> PPi + AMP + strcoa (rxn38977, EC 6.2.1.3)
- O2 + Oleate => (8E,10S)-10-Hydroperoxyoctadeca-8-enoate (rxn40334, EC 1.13.11.77)
- O2 + Oleate + Reduced flavin <=> H2O + H+ + Flavin + cis-9,10-Epoxystearic acid (rxn44924)
- O2 + Oleate + Reduced flavin <=> H2O + H+ + Flavin + 18-Hydroxyoleate (rxn45081)
- Oleate + A-LIPID-HYDROPEROXIDE <=> Alcohol + cis-9,10-Epoxystearic acid (rxn45647)
- ATP + Oleate <=> ADP + oleoyl phosphate (rxn45709)
- ATP [inside] + CoA [inside] + H+ [outside] + Oleate [outside] <=> PPi [inside] + AMP [inside] + H+ [inside] + cis-octadec-9-enoyl-coa [inside] (rxn48492)
- Oleate + Palmitoylglycerone phosphate <=> Palmitate + Oleoylglycerone phosphate (rxn51241)
- O2 + Oleate + reduced [NADPH--hemoprotein reductase] <=> H2O + H+ + 18-Hydroxyoleate + oxidized [NADPH--hemoprotein reductase] (rxn51433)
- L-Phenylalanine + Oleate <=> H2O + N-(9Z-octadecenoyl)-L-phenylalanine (rxn53119)
- Glycine + Oleate <=> H2O + N-(9Z-octadecenoyl)glycine (rxn53123)
- ATP [inside] + CoA [inside] + H+ [outside] + Oleate [outside] <=> PPi [inside] + AMP [inside] + H+ [inside] + Oleoyl-CoA [inside] (rxn53205)
- O2 + 2 H+ + Oleate + Donor-H2 <=> H2O + Ricinoleic acid + Sulfur-Acceptors (rxn53998)
- O2 + Oleate + reduced [NADPH--hemoprotein reductase] <=> H2O + H+ + (9Z)-17-hydroxyoctadec-9-enoate + oxidized [NADPH--hemoprotein reductase] (rxn54962)
- O2 + Oleate => (2R,9Z)-2-hydroperoxyoctadecenoate (rxn55550)
- S-Adenosyl-L-methionine + Oleate => S-Adenosyl-homocysteine + H+ + 10-methylideneoctadecanoate (rxn59854)